Relations of Homo sapiens DCUN1D1 in Comparative Toxicogenomics Database, through Pathway Commons
Pathway Commons computed the links between genes from records about chemicals. Many just mean that two genes share a chemical or a treatment in the cited papers.

DCUN1D1 has its expression controlled by FGF2 [PMID 37664457].
DCUN1D1 is affected by (-)-demecolcine [PMID 23649840]; 17beta-hydroxy-17-methylestra-4,9,11-trien-3-one [PMID 17152098]; 2-methylcholine [PMID 21179406]; CGP 52608 [PMID 28238834]; Lactic Acid [PMID 30851411]; Vincristine [PMID 23649840]; aflatoxin B1 [PMID 19770486, 27153756]; aristolochic acid A [PMID 33212167]; atrazine [PMID 22378314]; benzo[a]pyrene diol epoxide I [PMID 19150397, 20018196]; beta-naphthoflavone [PMID 32858204]; copper(II) sulfate [PMID 19549813]; dicrotophos [PMID 28302478]; ivermectin [PMID 32959892]; lead diacetate [PMID 22839698]; methyl methanesulfonate [PMID 23649840]; thimerosal [PMID 27188386]; urethane [PMID 28818685]; valproic acid [PMID 23179753, 25979313, 27188386]; zinc protoporphyrin [PMID 22839698].
DCUN1D1 is in a complex with RORA.